RHEA:13429: 2-C-methyl-D-erythritol 4-phosphate cytidylyltransferase (part 2 of 2)

Enzyme classification: EC 2.7.7.60, 2-C-methyl-D-erythritol 4-phosphate cytidylyltransferase
Equation: 2-C-methyl-D-erythritol 4-phosphate + CTP + H(+) = 4-CDP-2-C-methyl-D-erythritol + diphosphate
Left side:
- 2-C-methyl-D-erythritol 4-phosphate [2-C-methyl-D-erythritol 4-phosphate(2−)]: CHEBI:58262; formula C5H11O7P, charge -2; SMILES C[C@](O)(CO)[C@H](O)COP(=O)([O-])[O-]
- CTP [CTP(4−)]: CHEBI:37563; formula C9H12N3O14P3, charge -4; SMILES Nc1ccn([C@@H]2O[C@H](COP(=O)([O-])OP(=O)([O-])OP(=O)([O-])[O-])[C@@H](O)[C@H]2O)c(=O)n1
- H(+) [hydron]: CHEBI:15378; formula H, charge 1; SMILES [H+]
Right side:
- 4-CDP-2-C-methyl-D-erythritol [4-CDP-2-C-methyl-D-erythritol(2−)]: CHEBI:57823; formula C14H23N3O14P2, charge -2; SMILES C[C@](O)(CO)[C@H](O)COP(=O)([O-])OP(=O)([O-])OC[C@H]1O[C@@H](n2ccc(N)nc2=O)[C@H](O)[C@@H]1O
- diphosphate [diphosphate(3−)]: CHEBI:33019; formula HO7P2, charge -3; SMILES O=P([O-])([O-])OP(=O)([O-])O
Reaction SMILES (left to right): C[C@](O)(CO)[C@H](O)COP(=O)([O-])[O-].NC1=NC(=O)N([C@@H]2O[C@H](COP(=O)([O-])OP(=O)([O-])OP(=O)([O-])[O-])[C@@H](O)[C@H]2O)C=C1.[H+]>>C[C@](O)(CO)[C@H](O)COP(=O)([O-])OP(=O)([O-])OC[C@H]1O[C@@H](N2C=CC(N)=NC2=O)[C@H](O)[C@@H]1O.O=P([O-])([O-])OP(=O)([O-])O
Status: approved, chemically balanced.
Gene Ontology function: GO:0050518 2-C-methyl-D-erythritol 4-phosphate cytidylyltransferase activity
Cross-references: EcoCyc 2.7.7.60-RXN; MetaCyc 2.7.7.60-RXN; KEGG R05633

- Klebsiella variicola (strain 342) (Klebsiella pneumoniae): ispD, 2-C-methyl-D-erythritol 4-phosphate cytidylyltransferase (B5XV34; by sequence model)
- Lachnoclostridium phytofermentans (strain ATCC 700394 / DSM 18823 / ISDg) (Clostridium phytofermentans): ispD, 2-C-methyl-D-erythritol 4-phosphate cytidylyltransferase (A9KSU6; by sequence model)
- Lachnospira eligens (strain ATCC 27750 / DSM 3376 / VPI C15-48 / C15-B4) (Eubacterium eligens): ispD, 2-C-methyl-D-erythritol 4-phosphate cytidylyltransferase (C4Z312; by sequence model)
- Laribacter hongkongensis (strain HLHK9): ispD, 2-C-methyl-D-erythritol 4-phosphate cytidylyltransferase (C1D558; by sequence model)
- Lawsonia intracellularis (strain PHE/MN1-00): ispDF, Bifunctional enzyme IspD/IspF (Q1MR76; by sequence model)
- Leifsonia xyli subsp. xyli (strain CTCB07): ispDF, Bifunctional enzyme IspD/IspF (Q6ADI0; by sequence model)
- Leptospira borgpetersenii serovar Hardjo-bovis (strain JB197): ispD, 2-C-methyl-D-erythritol 4-phosphate cytidylyltransferase (Q04VR0; by sequence model)
- Leptospira borgpetersenii serovar Hardjo-bovis (strain L550): ispD, 2-C-methyl-D-erythritol 4-phosphate cytidylyltransferase (Q04XR1; by sequence model)
- Leptospira interrogans serogroup Icterohaemorrhagiae serovar Lai (strain 56601): ispD, 2-C-methyl-D-erythritol 4-phosphate cytidylyltransferase (Q8F7A0; by sequence model)
- Leptospira interrogans serogroup Icterohaemorrhagiae serovar copenhageni (strain Fiocruz L1-130): ispD, 2-C-methyl-D-erythritol 4-phosphate cytidylyltransferase (Q72P59; by sequence model)
- Listeria innocua serovar 6a (strain ATCC BAA-680 / CLIP 11262): ispD, 2-C-methyl-D-erythritol 4-phosphate cytidylyltransferase (Q92F40)
- Listeria monocytogenes serotype 4b (strain F2365): ispD, 2-C-methyl-D-erythritol 4-phosphate cytidylyltransferase (Q724H7)
- Listeria monocytogenes serovar 1/2a (strain ATCC BAA-679 / EGD-e): ispD, 2-C-methyl-D-erythritol 4-phosphate cytidylyltransferase (Q8YAB5)
- Lysinibacillus sphaericus (strain C3-41): ispD, 2-C-methyl-D-erythritol 4-phosphate cytidylyltransferase (B1HNM7; by sequence model)
- Mannheimia succiniciproducens (strain KCTC 0769BP / MBEL55E): ispD, 2-C-methyl-D-erythritol 4-phosphate cytidylyltransferase (Q65Q78; by sequence model)
- Maricaulis maris (strain MCS10) (Caulobacter maris): ispDF, Bifunctional enzyme IspD/IspF (Q0APQ6; by sequence model)
- Mesorhizobium japonicum (strain LMG 29417 / CECT 9101 / MAFF 303099) (Mesorhizobium loti (strain MAFF 303099)): ispDF, Bifunctional enzyme IspD/IspF (Q98MX9; by sequence model)
- Methylococcus capsulatus (strain ATCC 33009 / NCIMB 11132 / Bath): ispD, 2-C-methyl-D-erythritol 4-phosphate cytidylyltransferase (Q604M2; by sequence model)
- Microcystis aeruginosa (strain NIES-843 / IAM M-2473): ispD, 2-C-methyl-D-erythritol 4-phosphate cytidylyltransferase (B0JUF7; by sequence model)
- Moorella thermoacetica (strain ATCC 39073 / JCM 9320): ispD, 2-C-methyl-D-erythritol 4-phosphate cytidylyltransferase (Q2RFM0; by sequence model)
- Mycobacterium bovis (strain ATCC BAA-935 / AF2122/97): ispD, 2-C-methyl-D-erythritol 4-phosphate cytidylyltransferase (Q7TW54; by sequence model)
- Mycobacterium bovis (strain BCG / Pasteur 1173P2): ispD, 2-C-methyl-D-erythritol 4-phosphate cytidylyltransferase (A1KPR8; by sequence model)
- Mycobacterium bovis (strain BCG / Tokyo 172 / ATCC 35737 / TMC 1019): ispD, 2-C-methyl-D-erythritol 4-phosphate cytidylyltransferase (C1AI41; by sequence model)
- Mycobacterium leprae (strain Br4923): ispD, 2-C-methyl-D-erythritol 4-phosphate cytidylyltransferase (B8ZUA7; by sequence model)
- Mycobacterium leprae (strain TN): ispD, 2-C-methyl-D-erythritol 4-phosphate cytidylyltransferase (Q9CCW6; by sequence model)
- Mycobacterium marinum (strain ATCC BAA-535 / M): ispD, 2-C-methyl-D-erythritol 4-phosphate cytidylyltransferase (B2HJ23; by sequence model)
- Mycobacterium tuberculosis (strain ATCC 25177 / H37Ra): ispD, 2-C-methyl-D-erythritol 4-phosphate cytidylyltransferase (A5U8Q7; by sequence model)
- Mycobacterium tuberculosis (strain ATCC 25618 / H37Rv): ispD, 2-C-methyl-D-erythritol 4-phosphate cytidylyltransferase (P9WKG9; by sequence model)
- Mycobacterium tuberculosis (strain CDC 1551 / Oshkosh): ispD, 2-C-methyl-D-erythritol 4-phosphate cytidylyltransferase (P9WKG8; by sequence model)
- Mycobacterium ulcerans (strain Agy99): ispD, 2-C-methyl-D-erythritol 4-phosphate cytidylyltransferase (A0PV29; by sequence model)
- Mycolicibacterium paratuberculosis (strain ATCC BAA-968 / K-10) (Mycobacterium paratuberculosis): ispD, 2-C-methyl-D-erythritol 4-phosphate cytidylyltransferase (Q743W5; by sequence model)
- Neisseria gonorrhoeae (strain ATCC 700825 / FA 1090): ispD, 2-C-methyl-D-erythritol 4-phosphate cytidylyltransferase (Q5F829; by sequence model)
- Neisseria gonorrhoeae (strain NCCP11945): ispD, 2-C-methyl-D-erythritol 4-phosphate cytidylyltransferase (B4RL14; by sequence model)
- Neisseria meningitidis serogroup A / serotype 4A (strain DSM 15465 / Z2491): ispD, 2-C-methyl-D-erythritol 4-phosphate cytidylyltransferase (Q9JTM3; by sequence model)
- Neisseria meningitidis serogroup B (strain ATCC BAA-335 / MC58): ispD, 2-C-methyl-D-erythritol 4-phosphate cytidylyltransferase (Q9JYM4; by sequence model)
- Neisseria meningitidis serogroup C (strain 053442): ispD, 2-C-methyl-D-erythritol 4-phosphate cytidylyltransferase (A9M0U7; by sequence model)
- Neisseria meningitidis serogroup C / serotype 2a (strain ATCC 700532 / DSM 15464 / FAM18): ispD, 2-C-methyl-D-erythritol 4-phosphate cytidylyltransferase (A1KUV0; by sequence model)
- Nitratidesulfovibrio vulgaris (strain ATCC 29579 / DSM 644 / CCUG 34227 / NCIMB 8303 / VKM B-1760 / Hildenborough) (Desulfovibrio vulgaris): ispDF, Bifunctional enzyme IspD/IspF (Q72C30; by sequence model)
- Nitratidesulfovibrio vulgaris (strain DP4) (Desulfovibrio vulgaris): ispDF, Bifunctional enzyme IspD/IspF (A1VDX6; by sequence model)
- Nitratiruptor sp. (strain SB155-2): ispDF, Bifunctional enzyme IspD/IspF (A6Q2K0; by sequence model)
- Nitrobacter hamburgensis (strain DSM 10229 / NCIMB 13809 / X14): ispDF, Bifunctional enzyme IspD/IspF (Q1QM99; by sequence model)
- Nitrobacter winogradskyi (strain ATCC 25391 / DSM 10237 / CIP 104748 / NCIMB 11846 / Nb-255): ispDF, Bifunctional enzyme IspD/IspF (Q3SSN8; by sequence model)
- Nitrosococcus oceani (strain ATCC 19707 / BCRC 17464 / JCM 30415 / NCIMB 11848 / C-107): ispD, 2-C-methyl-D-erythritol 4-phosphate cytidylyltransferase (Q3JCS9; by sequence model)
- Nitrosomonas europaea (strain ATCC 19718 / CIP 103999 / KCTC 2705 / NBRC 14298): ispD, 2-C-methyl-D-erythritol 4-phosphate cytidylyltransferase (Q82UR9; by sequence model)
- Nitrosomonas eutropha (strain DSM 101675 / C91 / Nm57): ispD, 2-C-methyl-D-erythritol 4-phosphate cytidylyltransferase (Q0AFW3; by sequence model)
- Nitrosospira multiformis (strain ATCC 25196 / NCIMB 11849 / C 71): ispD, 2-C-methyl-D-erythritol 4-phosphate cytidylyltransferase (Q2Y751; by sequence model)
- Nocardia farcinica (strain IFM 10152): ispD, 2-C-methyl-D-erythritol 4-phosphate cytidylyltransferase (Q5Z2R3; by sequence model)
- Nostoc punctiforme (strain ATCC 29133 / PCC 73102): ispD, 2-C-methyl-D-erythritol 4-phosphate cytidylyltransferase (B2J1D2; by sequence model)
- Nostoc sp. (strain PCC 7120 / SAG 25.82 / UTEX 2576): ispD, 2-C-methyl-D-erythritol 4-phosphate cytidylyltransferase (Q8YLX9; by sequence model)
- Novosphingobium aromaticivorans (strain ATCC 700278 / DSM 12444 / CCUG 56034 / CIP 105152 / NBRC 16084 / F199): ispDF, Bifunctional enzyme IspD/IspF (Q2G708; by sequence model)
- Oleidesulfovibrio alaskensis (strain ATCC BAA-1058 / DSM 17464 / G20) (Desulfovibrio alaskensis): ispDF, Bifunctional enzyme IspD/IspF (Q310X3; by sequence model)
- Oryza sativa subsp. japonica (Rice): ISPD, 2-C-methyl-D-erythritol 4-phosphate cytidylyltransferase, chloroplastic (Q5N8G1)
- Paraburkholderia phymatum (strain DSM 17167 / CIP 108236 / LMG 21445 / STM815) (Burkholderia phymatum): ispD, 2-C-methyl-D-erythritol 4-phosphate cytidylyltransferase (B2JGK2; by sequence model)
- Paraburkholderia phytofirmans (strain DSM 17436 / LMG 22146 / PsJN) (Burkholderia phytofirmans): ispD, 2-C-methyl-D-erythritol 4-phosphate cytidylyltransferase (B2T3X2; by sequence model)
- Paraburkholderia xenovorans (strain LB400): ispD, 2-C-methyl-D-erythritol 4-phosphate cytidylyltransferase (Q13Z31; by sequence model)
- Paracoccus denitrificans (strain Pd 1222): ispDF, Bifunctional enzyme IspD/IspF (A1B890; by sequence model)
- Paramagnetospirillum magneticum (strain ATCC 700264 / AMB-1) (Magnetospirillum magneticum): ispDF, Bifunctional enzyme IspD/IspF (Q2W4Q8; by sequence model)
- Parasynechococcus marenigrum (strain WH8102): ispD, 2-C-methyl-D-erythritol 4-phosphate cytidylyltransferase (Q7U559; by sequence model)
- Parvibaculum lavamentivorans (strain DS-1 / DSM 13023 / NCIMB 13966): ispDF, Bifunctional enzyme IspD/IspF (A7HXV6; by sequence model)
- Pasteurella multocida (strain Pm70): ispD, 2-C-methyl-D-erythritol 4-phosphate cytidylyltransferase (P57953; by sequence model)
- Pectobacterium atrosepticum (strain SCRI 1043 / ATCC BAA-672) (Erwinia carotovora subsp. atroseptica): ispD, 2-C-methyl-D-erythritol 4-phosphate cytidylyltransferase (Q6D1B3; by sequence model)
- Pectobacterium carotovorum subsp. carotovorum (strain PC1): ispD, 2-C-methyl-D-erythritol 4-phosphate cytidylyltransferase (C6DDG2; by sequence model)
- Pelagibacter ubique (strain HTCC1062): ispDF, Bifunctional enzyme IspD/IspF (Q4FM31; by sequence model)
- Pelodictyon phaeoclathratiforme (strain DSM 5477 / BU-1): ispD, 2-C-methyl-D-erythritol 4-phosphate cytidylyltransferase (B4SAG7; by sequence model)
- Pelotomaculum thermopropionicum (strain DSM 13744 / JCM 10971 / SI): ispD, 2-C-methyl-D-erythritol 4-phosphate cytidylyltransferase (A5D5L4; by sequence model)
- Petrotoga mobilis (strain DSM 10674 / SJ95): ispD, 2-C-methyl-D-erythritol 4-phosphate cytidylyltransferase (A9BHR2; by sequence model)
- Phocaeicola vulgatus (strain ATCC 8482 / DSM 1447 / JCM 5826 / CCUG 4940 / NBRC 14291 / NCTC 11154) (Bacteroides vulgatus): ispD, 2-C-methyl-D-erythritol 4-phosphate cytidylyltransferase (A6KXL8; by sequence model)
- Photobacterium profundum (strain SS9): ispD, 2-C-methyl-D-erythritol 4-phosphate cytidylyltransferase (Q6LMT3; by sequence model)
- Photorhabdus laumondii subsp. laumondii (strain DSM 15139 / CIP 105565 / TT01) (Photorhabdus luminescens subsp. laumondii): ispD, 2-C-methyl-D-erythritol 4-phosphate cytidylyltransferase (Q7N8K7; by sequence model)
- Porphyromonas gingivalis (strain ATCC 33277 / DSM 20709 / CIP 103683 / JCM 12257 / NCTC 11834 / 2561): ispD, 2-C-methyl-D-erythritol 4-phosphate cytidylyltransferase (B2RJ15; by sequence model)
- Porphyromonas gingivalis (strain ATCC BAA-308 / W83): ispD, 2-C-methyl-D-erythritol 4-phosphate cytidylyltransferase (Q7MUQ9; by sequence model)
- Prochlorococcus marinus (strain AS9601): ispD, 2-C-methyl-D-erythritol 4-phosphate cytidylyltransferase (A2BPT7; by sequence model)
- Prochlorococcus marinus (strain MIT 9211): ispD, 2-C-methyl-D-erythritol 4-phosphate cytidylyltransferase (A9BE76; by sequence model)
- Prochlorococcus marinus (strain MIT 9215): ispD, 2-C-methyl-D-erythritol 4-phosphate cytidylyltransferase (A8G3G9; by sequence model)
- Prochlorococcus marinus (strain MIT 9301): ispD, 2-C-methyl-D-erythritol 4-phosphate cytidylyltransferase (A3PBH7; by sequence model)
- Prochlorococcus marinus (strain MIT 9312): ispD, 2-C-methyl-D-erythritol 4-phosphate cytidylyltransferase (Q31C80; by sequence model)
- Prochlorococcus marinus (strain MIT 9313): ispD, 2-C-methyl-D-erythritol 4-phosphate cytidylyltransferase (Q7V647; by sequence model)
- Prochlorococcus marinus (strain MIT 9515): ispD, 2-C-methyl-D-erythritol 4-phosphate cytidylyltransferase (A2BVB5; by sequence model)
- Prochlorococcus marinus (strain NATL2A): ispD, 2-C-methyl-D-erythritol 4-phosphate cytidylyltransferase (Q46GW4; by sequence model)
- Prochlorococcus marinus (strain SARG / CCMP1375 / SS120): ispD, 2-C-methyl-D-erythritol 4-phosphate cytidylyltransferase (Q7VDC7; by sequence model)
- Prochlorococcus marinus subsp. pastoris (strain CCMP1986 / NIES-2087 / MED4): ispD, 2-C-methyl-D-erythritol 4-phosphate cytidylyltransferase (Q7V2M1; by sequence model)
- Prosthecochloris aestuarii (strain DSM 271 / SK 413): ispD, 2-C-methyl-D-erythritol 4-phosphate cytidylyltransferase (B4S8U7; by sequence model)
- Protochlamydia amoebophila (strain UWE25): ispD, 2-C-methyl-D-erythritol 4-phosphate cytidylyltransferase (Q6MEE8; by sequence model)
- Pseudoalteromonas atlantica (strain T6c / ATCC BAA-1087): ispD, 2-C-methyl-D-erythritol 4-phosphate cytidylyltransferase (Q15P31; by sequence model)
- Pseudoalteromonas translucida (strain TAC 125): ispD, 2-C-methyl-D-erythritol 4-phosphate cytidylyltransferase (Q3IDQ6; by sequence model)
- Pseudomonas aeruginosa (strain ATCC 15692 / DSM 22644 / CIP 104116 / JCM 14847 / LMG 12228 / 1C / PRS 101 / PAO1): ispD, 2-C-methyl-D-erythritol 4-phosphate cytidylyltransferase (P57707; by sequence model)
- Pseudomonas aeruginosa (strain UCBPP-PA14): ispD, 2-C-methyl-D-erythritol 4-phosphate cytidylyltransferase (Q02RA5; by sequence model)
- Pseudomonas entomophila (strain DSM 28517 / CCUG 61470 / CECT 7985 / L48): ispD, 2-C-methyl-D-erythritol 4-phosphate cytidylyltransferase (Q1I648; by sequence model)
- Pseudomonas fluorescens (strain ATCC BAA-477 / NRRL B-23932 / Pf-5): ispD, 2-C-methyl-D-erythritol 4-phosphate cytidylyltransferase (Q4KHF4; by sequence model)
- Pseudomonas fluorescens (strain Pf0-1): ispD, 2-C-methyl-D-erythritol 4-phosphate cytidylyltransferase (Q3KH90; by sequence model)
- Pseudomonas fluorescens (strain SBW25): ispD, 2-C-methyl-D-erythritol 4-phosphate cytidylyltransferase (C3K6H8; by sequence model)
- Pseudomonas paraeruginosa (strain DSM 24068 / PA7) (Pseudomonas aeruginosa (strain PA7)): ispD, 2-C-methyl-D-erythritol 4-phosphate cytidylyltransferase (A6V1F5; by sequence model)
- Pseudomonas putida (strain ATCC 47054 / DSM 6125 / CFBP 8728 / NCIMB 11950 / KT2440): ispD, 2-C-methyl-D-erythritol 4-phosphate cytidylyltransferase (Q88MF7; by sequence model)
- Pseudomonas putida (strain ATCC 700007 / DSM 6899 / JCM 31910 / BCRC 17059 / LMG 24140 / F1): ispD, 2-C-methyl-D-erythritol 4-phosphate cytidylyltransferase (A5W827; by sequence model)
- Pseudomonas putida (strain GB-1): ispD, 2-C-methyl-D-erythritol 4-phosphate cytidylyltransferase (B0KSC1; by sequence model)
- Pseudomonas putida (strain W619): ispD, 2-C-methyl-D-erythritol 4-phosphate cytidylyltransferase (B1JB36; by sequence model)
- Pseudomonas savastanoi pv. phaseolicola (strain 1448A / Race 6) (Pseudomonas syringae pv. phaseolicola (strain 1448A / Race 6)): ispD, 2-C-methyl-D-erythritol 4-phosphate cytidylyltransferase (Q48F81; by sequence model)
- Pseudomonas syringae pv. syringae (strain B728a): ispD, 2-C-methyl-D-erythritol 4-phosphate cytidylyltransferase (Q4ZWQ6; by sequence model)
- Pseudomonas syringae pv. tomato (strain ATCC BAA-871 / DC3000): ispD, 2-C-methyl-D-erythritol 4-phosphate cytidylyltransferase (Q886M1; by sequence model)
- Psychrobacter arcticus (strain DSM 17307 / VKM B-2377 / 273-4): ispD, 2-C-methyl-D-erythritol 4-phosphate cytidylyltransferase (Q4FR76; by sequence model)
- Psychrobacter cryohalolentis (strain ATCC BAA-1226 / DSM 17306 / VKM B-2378 / K5): ispD, 2-C-methyl-D-erythritol 4-phosphate cytidylyltransferase (Q1Q9K8; by sequence model)
- Ralstonia nicotianae (strain ATCC BAA-1114 / GMI1000) (Ralstonia solanacearum): ispD, 2-C-methyl-D-erythritol 4-phosphate cytidylyltransferase (Q8XYW3; by sequence model)
- Rhizobium etli (strain ATCC 51251 / DSM 11541 / JCM 21823 / NBRC 15573 / CFN 42): ispDF, Bifunctional enzyme IspD/IspF (Q2K8V5; by sequence model)
- Rhizobium etli (strain CIAT 652): ispDF, Bifunctional enzyme IspD/IspF (B3PYS4; by sequence model)
- Rhizobium johnstonii (strain DSM 114642 / LMG 32736 / 3841) (Rhizobium leguminosarum bv. viciae): ispDF, Bifunctional enzyme IspD/IspF (Q1MH21; by sequence model)
- Rhizobium leguminosarum bv. trifolii (strain WSM2304): ispDF, Bifunctional enzyme IspD/IspF (B5ZNB6; by sequence model)
- Rhizobium meliloti (strain 1021) (Ensifer meliloti) (Sinorhizobium meliloti): ispDF, Bifunctional enzyme IspD/IspF (Q92Q90; by sequence model)
- Rhizobium rhizogenes (strain K84 / ATCC BAA-868) (Agrobacterium radiobacter): ispDF, Bifunctional enzyme IspD/IspF (B9JF01; by sequence model)
- Rhizorhabdus wittichii (strain DSM 6014 / CCUG 31198 / JCM 15750 / NBRC 105917 / EY 4224 / RW1) (Sphingomonas wittichii): ispDF, Bifunctional enzyme IspD/IspF (A5V2U9; by sequence model)
- Rhodobacter capsulatus (strain ATCC BAA-309 / NBRC 16581 / SB1003): ispDF, Bifunctional enzyme IspD/IspF (Q08113; by sequence model)
- Rhodococcus erythropolis (strain PR4 / NBRC 100887): ispD, 2-C-methyl-D-erythritol 4-phosphate cytidylyltransferase (C0ZPR7; by sequence model)
- Rhodococcus jostii (strain RHA1): ispD, 2-C-methyl-D-erythritol 4-phosphate cytidylyltransferase (Q0S890; by sequence model)
- Rhodococcus opacus (strain B4): ispD, 2-C-methyl-D-erythritol 4-phosphate cytidylyltransferase (C1BAC2; by sequence model)
- Rhodopirellula baltica (strain DSM 10527 / NCIMB 13988 / SH1): ispD, 2-C-methyl-D-erythritol 4-phosphate cytidylyltransferase (Q7UM15; by sequence model)
- Rhodopseudomonas palustris (strain ATCC BAA-98 / CGA009): ispDF, Bifunctional enzyme IspD/IspF (Q6N6M5; by sequence model)
- Rhodopseudomonas palustris (strain BisA53): ispDF, Bifunctional enzyme IspD/IspF (Q07MZ2; by sequence model)
- Rhodopseudomonas palustris (strain BisB18): ispDF, Bifunctional enzyme IspD/IspF (Q214R1; by sequence model)
- Rhodopseudomonas palustris (strain BisB5): ispDF, Bifunctional enzyme IspD/IspF (Q137C3; by sequence model)
- Rhodopseudomonas palustris (strain HaA2): ispDF, Bifunctional enzyme IspD/IspF (Q2IW23; by sequence model)
- Rhodopseudomonas palustris (strain TIE-1): ispDF, Bifunctional enzyme IspD/IspF (B3QIL5; by sequence model)
- Rhodospirillum rubrum (strain ATCC 11170 / ATH 1.1.1 / DSM 467 / LMG 4362 / NCIMB 8255 / S1): ispDF, Bifunctional enzyme IspD/IspF (Q2RTS1; by sequence model)
- Roseobacter denitrificans (strain ATCC 33942 / OCh 114) (Erythrobacter sp. (strain OCh 114)) (Roseobacter denitrificans): ispD, 2-C-methyl-D-erythritol 4-phosphate cytidylyltransferase (Q165P6; by sequence model)
- Rubrobacter xylanophilus (strain DSM 9941 / JCM 11954 / NBRC 16129 / PRD-1): ispD, 2-C-methyl-D-erythritol 4-phosphate cytidylyltransferase (Q1AU08; by sequence model)
- Ruegeria pomeroyi (strain ATCC 700808 / DSM 15171 / DSS-3) (Silicibacter pomeroyi): ispDF, Bifunctional enzyme IspD/IspF (Q5LRN5; by sequence model)
- Ruegeria sp. (strain TM1040) (Silicibacter sp.): ispDF, Bifunctional enzyme IspD/IspF (Q1GGW9; by sequence model)
- Ruthia magnifica subsp. Calyptogena magnifica: ispD, 2-C-methyl-D-erythritol 4-phosphate cytidylyltransferase (A1AX25; by sequence model)
- Saccharopolyspora erythraea (strain ATCC 11635 / DSM 40517 / JCM 4748 / NBRC 13426 / NCIMB 8594 / NRRL 2338): ispD, 2-C-methyl-D-erythritol 4-phosphate cytidylyltransferase (A4F6W3; by sequence model)
- Salinibacter ruber (strain DSM 13855 / M31): ispD, 2-C-methyl-D-erythritol 4-phosphate cytidylyltransferase (Q2S210; by sequence model)
- Salmonella agona (strain SL483): ispD, 2-C-methyl-D-erythritol 4-phosphate cytidylyltransferase (B5F411; by sequence model)
- Salmonella arizonae (strain ATCC BAA-731 / CDC346-86 / RSK2980): ispD, 2-C-methyl-D-erythritol 4-phosphate cytidylyltransferase (A9MF28; by sequence model)
- Salmonella choleraesuis (strain SC-B67): ispD, 2-C-methyl-D-erythritol 4-phosphate cytidylyltransferase (Q57KJ4; by sequence model)
- Salmonella dublin (strain CT_02021853): ispD, 2-C-methyl-D-erythritol 4-phosphate cytidylyltransferase (B5FTS5; by sequence model)
- Salmonella enteritidis PT4 (strain P125109): ispD, 2-C-methyl-D-erythritol 4-phosphate cytidylyltransferase (B5QW18; by sequence model)
- Salmonella gallinarum (strain 287/91 / NCTC 13346): ispD, 2-C-methyl-D-erythritol 4-phosphate cytidylyltransferase (B5RDQ3; by sequence model)
- Salmonella heidelberg (strain SL476): ispD, 2-C-methyl-D-erythritol 4-phosphate cytidylyltransferase (B4TFW7; by sequence model)
- Salmonella newport (strain SL254): ispD, 2-C-methyl-D-erythritol 4-phosphate cytidylyltransferase (B4T457; by sequence model)
- Salmonella paratyphi A (strain AKU_12601): ispD, 2-C-methyl-D-erythritol 4-phosphate cytidylyltransferase (B5BEY4; by sequence model)
- Salmonella paratyphi A (strain ATCC 9150 / SARB42): ispD, 2-C-methyl-D-erythritol 4-phosphate cytidylyltransferase (Q5PEG1; by sequence model)
- Salmonella paratyphi B (strain ATCC BAA-1250 / SPB7): ispD, 2-C-methyl-D-erythritol 4-phosphate cytidylyltransferase (A9N2D3; by sequence model)
- Salmonella paratyphi C (strain RKS4594): ispD, 2-C-methyl-D-erythritol 4-phosphate cytidylyltransferase (C0PXA7; by sequence model)
- Salmonella schwarzengrund (strain CVM19633): ispD, 2-C-methyl-D-erythritol 4-phosphate cytidylyltransferase (B4TTW1; by sequence model)
- Salmonella typhi: ispD, 2-C-methyl-D-erythritol 4-phosphate cytidylyltransferase (Q8Z471; by sequence model)
- Salmonella typhimurium (strain LT2 / SGSC1412 / ATCC 700720): ispD, 2-C-methyl-D-erythritol 4-phosphate cytidylyltransferase (Q8ZMF6; by sequence model)
- Serratia proteamaculans (strain 568): ispD, 2-C-methyl-D-erythritol 4-phosphate cytidylyltransferase (A8G9Z2; by sequence model)
- Shewanella amazonensis (strain ATCC BAA-1098 / SB2B): ispD, 2-C-methyl-D-erythritol 4-phosphate cytidylyltransferase (A1S4D9; by sequence model)
- Shewanella denitrificans (strain OS217 / ATCC BAA-1090 / DSM 15013): ispD, 2-C-methyl-D-erythritol 4-phosphate cytidylyltransferase (Q12PZ2; by sequence model)
- Shewanella frigidimarina (strain NCIMB 400): ispD, 2-C-methyl-D-erythritol 4-phosphate cytidylyltransferase (Q086A8; by sequence model)
- Shewanella halifaxensis (strain HAW-EB4): ispD, 2-C-methyl-D-erythritol 4-phosphate cytidylyltransferase (B0TK06; by sequence model)
- Shewanella loihica (strain ATCC BAA-1088 / PV-4): ispD, 2-C-methyl-D-erythritol 4-phosphate cytidylyltransferase (A3QC79; by sequence model)
- Shewanella oneidensis (strain ATCC 700550 / JCM 31522 / CIP 106686 / LMG 19005 / NCIMB 14063 / MR-1): ispD, 2-C-methyl-D-erythritol 4-phosphate cytidylyltransferase (Q8EBR2; by sequence model)
- Shewanella pealeana (strain ATCC 700345 / ANG-SQ1): ispD, 2-C-methyl-D-erythritol 4-phosphate cytidylyltransferase (A8H1S7; by sequence model)
- Shewanella piezotolerans (strain WP3 / JCM 13877): ispD, 2-C-methyl-D-erythritol 4-phosphate cytidylyltransferase (B8CJP8; by sequence model)
- Shewanella sediminis (strain HAW-EB3): ispD, 2-C-methyl-D-erythritol 4-phosphate cytidylyltransferase (A8FST0; by sequence model)
- Shigella boydii serotype 18 (strain CDC 3083-94 / BS512): ispD, 2-C-methyl-D-erythritol 4-phosphate cytidylyltransferase (B2TZI4; by sequence model)
- Shigella boydii serotype 4 (strain Sb227): ispD, 2-C-methyl-D-erythritol 4-phosphate cytidylyltransferase (Q31XA9; by sequence model)
- Shigella dysenteriae serotype 1 (strain Sd197): ispD, 2-C-methyl-D-erythritol 4-phosphate cytidylyltransferase (Q32CI3; by sequence model)
- Shigella flexneri: ispD, 2-C-methyl-D-erythritol 4-phosphate cytidylyltransferase (Q7C093; by sequence model)
- Shigella flexneri serotype 5b (strain 8401): ispD, 2-C-methyl-D-erythritol 4-phosphate cytidylyltransferase (Q0T1H8; by sequence model)
- Shigella sonnei (strain Ss046): ispD, 2-C-methyl-D-erythritol 4-phosphate cytidylyltransferase (Q3YYB5; by sequence model)
- Shouchella clausii (strain KSM-K16) (Alkalihalobacillus clausii): ispD, 2-C-methyl-D-erythritol 4-phosphate cytidylyltransferase (Q5WLT7; by sequence model)
- Sinorhizobium medicae (strain WSM419) (Ensifer medicae): ispDF, Bifunctional enzyme IspD/IspF (A6U8F8; by sequence model)
- Sodalis glossinidius (strain morsitans): ispD, 2-C-methyl-D-erythritol 4-phosphate cytidylyltransferase (Q2NVM4; by sequence model)
- Solibacter usitatus (strain Ellin6076): ispD, 2-C-methyl-D-erythritol 4-phosphate cytidylyltransferase (Q027G1; by sequence model)
- Solidesulfovibrio magneticus (strain ATCC 700980 / DSM 13731 / RS-1) (Desulfovibrio magneticus): ispDF, Bifunctional enzyme IspD/IspF (C4XSW4; by sequence model)
- Sphingopyxis alaskensis (strain DSM 13593 / LMG 18877 / RB2256) (Sphingomonas alaskensis): ispDF, Bifunctional enzyme IspD/IspF (Q1GTN0; by sequence model)
- Stenotrophomonas maltophilia (strain K279a): ispD, 2-C-methyl-D-erythritol 4-phosphate cytidylyltransferase (B2FK90; by sequence model)
- Stenotrophomonas maltophilia (strain R551-3): ispD, 2-C-methyl-D-erythritol 4-phosphate cytidylyltransferase (B4SR88; by sequence model)
- Streptomyces avermitilis (strain ATCC 31267 / DSM 46492 / JCM 5070 / NBRC 14893 / NCIMB 12804 / NRRL 8165 / MA-4680): ispD, 2-C-methyl-D-erythritol 4-phosphate cytidylyltransferase (Q82GC8; by sequence model)
- Streptomyces coelicolor (strain ATCC BAA-471 / A3(2) / M145): ispD, 2-C-methyl-D-erythritol 4-phosphate cytidylyltransferase (Q9L0Q8; by sequence model)
- Sulfurimonas denitrificans (strain ATCC 33889 / DSM 1251) (Thiomicrospira denitrificans (strain ATCC 33889 / DSM 1251)): ispDF, Bifunctional enzyme IspD/IspF (Q30QG7; by sequence model)
- Sulfurovum sp. (strain NBC37-1): ispDF, Bifunctional enzyme IspD/IspF (A6Q7M3; by sequence model)
- Symbiobacterium thermophilum (strain DSM 24528 / JCM 14929 / IAM 14863 / T): ispD, 2-C-methyl-D-erythritol 4-phosphate cytidylyltransferase (Q67JP5; by sequence model)
- Synechococcus elongatus (strain ATCC 33912 / PCC 7942 / FACHB-805) (Anacystis nidulans R2): ispD, 2-C-methyl-D-erythritol 4-phosphate cytidylyltransferase (Q31QF6; by sequence model)
- Synechococcus sp. (strain ATCC 27144 / PCC 6301 / SAUG 1402/1) (Anacystis nidulans): ispD, 2-C-methyl-D-erythritol 4-phosphate cytidylyltransferase (Q5N3T2; by sequence model)
- Synechococcus sp. (strain CC9311): ispD, 2-C-methyl-D-erythritol 4-phosphate cytidylyltransferase (Q0I880; by sequence model)
- Synechococcus sp. (strain CC9605): ispD, 2-C-methyl-D-erythritol 4-phosphate cytidylyltransferase (Q3ALY8; by sequence model)
- Synechococcus sp. (strain CC9902): ispD, 2-C-methyl-D-erythritol 4-phosphate cytidylyltransferase (Q3AWK9; by sequence model)
- Synechococcus sp. (strain JA-3-3Ab) (Cyanobacteria bacterium Yellowstone A-Prime): ispD, 2-C-methyl-D-erythritol 4-phosphate cytidylyltransferase (Q2JUE5; by sequence model)
- Synechococcus sp. (strain WH7803): ispD, 2-C-methyl-D-erythritol 4-phosphate cytidylyltransferase (A5GMW9; by sequence model)
- Synechocystis sp. (strain ATCC 27184 / PCC 6803 / Kazusa): ispD, 2-C-methyl-D-erythritol 4-phosphate cytidylyltransferase (P74323; by sequence model)
- Syntrophobacter fumaroxidans (strain DSM 10017 / MPOB): ispD, 2-C-methyl-D-erythritol 4-phosphate cytidylyltransferase (A0LIS2; by sequence model)
- Syntrophotalea carbinolica (strain DSM 2380 / NBRC 103641 / GraBd1) (Pelobacter carbinolicus): ispD, 2-C-methyl-D-erythritol 4-phosphate cytidylyltransferase (Q3A8C6; by sequence model)
- Syntrophus aciditrophicus (strain SB): ispD, 2-C-methyl-D-erythritol 4-phosphate cytidylyltransferase (Q2LUS9; by sequence model)
- Thermobifida fusca (strain YX): ispD, 2-C-methyl-D-erythritol 4-phosphate cytidylyltransferase (Q47LV0; by sequence model)
- Thermosipho africanus (strain TCF52B): ispD, 2-C-methyl-D-erythritol 4-phosphate cytidylyltransferase (B7IF61; by sequence model)
- Thermosipho melanesiensis (strain DSM 12029 / CIP 104789 / BI429): ispD, 2-C-methyl-D-erythritol 4-phosphate cytidylyltransferase (A6LPA6; by sequence model)
- Thermosynechococcus vestitus (strain NIES-2133 / IAM M-273 / BP-1): ispD, 2-C-methyl-D-erythritol 4-phosphate cytidylyltransferase (Q8DL91; by sequence model)
- Thermotoga maritima (strain ATCC 43589 / DSM 3109 / JCM 10099 / NBRC 100826 / MSB8): ispD, 2-C-methyl-D-erythritol 4-phosphate cytidylyltransferase (Q9X1B3; by sequence model)
- Thermotoga neapolitana (strain ATCC 49049 / DSM 4359 / NBRC 107923 / NS-E): ispD, 2-C-methyl-D-erythritol 4-phosphate cytidylyltransferase (B9K8U1; by sequence model)
- Thermotoga petrophila (strain ATCC BAA-488 / DSM 13995 / JCM 10881 / RKU-1): ispD, 2-C-methyl-D-erythritol 4-phosphate cytidylyltransferase (A5IMI1; by sequence model)
- Thermotoga sp. (strain RQ2): ispD, 2-C-methyl-D-erythritol 4-phosphate cytidylyltransferase (B1LBT2; by sequence model)
- Thermus thermophilus (strain ATCC 27634 / DSM 579 / HB8): ispD, 2-C-methyl-D-erythritol 4-phosphate cytidylyltransferase (Q5SLX2; by sequence model)
- Thermus thermophilus (strain ATCC BAA-163 / DSM 7039 / HB27): ispD, 2-C-methyl-D-erythritol 4-phosphate cytidylyltransferase (Q72GN3; by sequence model)
- Thiobacillus denitrificans (strain ATCC 25259 / T1): ispD, 2-C-methyl-D-erythritol 4-phosphate cytidylyltransferase (Q3SK38; by sequence model)
- Tolumonas auensis (strain DSM 9187 / NBRC 110442 / TA 4): ispD, 2-C-methyl-D-erythritol 4-phosphate cytidylyltransferase (C4LBQ9; by sequence model)
- Treponema pallidum (strain DSM 117211 / Nichols): ispDF, Bifunctional enzyme IspD/IspF (O83525; by sequence model)
- Trichodesmium erythraeum (strain IMS101): ispD, 2-C-methyl-D-erythritol 4-phosphate cytidylyltransferase (Q118M1; by sequence model)
- Trichormus variabilis (strain ATCC 29413 / PCC 7937) (Anabaena variabilis): ispD, 2-C-methyl-D-erythritol 4-phosphate cytidylyltransferase (Q3MAF5; by sequence model)
- Tropheryma whipplei (strain TW08/27) (Whipple's bacillus): ispDF, Bifunctional enzyme IspD/IspF (Q83NK3; by sequence model)
- Tropheryma whipplei (strain Twist) (Whipple's bacillus): ispDF, Bifunctional enzyme IspD/IspF (Q83MX3; by sequence model)
- Vesicomyosocius okutanii subsp. Calyptogena okutanii (strain HA): ispD, 2-C-methyl-D-erythritol 4-phosphate cytidylyltransferase (A5CW51; by sequence model)
- Vibrio atlanticus (strain LGP32) (Vibrio splendidus (strain Mel32)): ispD, 2-C-methyl-D-erythritol 4-phosphate cytidylyltransferase (B7VK66; by sequence model)
- Vibrio cholerae serotype O1 (strain ATCC 39315 / El Tor Inaba N16961): ispD, 2-C-methyl-D-erythritol 4-phosphate cytidylyltransferase (Q9KUJ2; by sequence model)
- Vibrio parahaemolyticus serotype O3:K6 (strain RIMD 2210633): ispD, 2-C-methyl-D-erythritol 4-phosphate cytidylyltransferase (Q87LQ2)
- Vibrio vulnificus (strain CMCP6): ispD, 2-C-methyl-D-erythritol 4-phosphate cytidylyltransferase (Q8DC60; by sequence model)
- Vibrio vulnificus (strain YJ016): ispD, 2-C-methyl-D-erythritol 4-phosphate cytidylyltransferase (Q7MHQ4; by sequence model)
- Wigglesworthia glossinidia brevipalpis: ispD, 2-C-methyl-D-erythritol 4-phosphate cytidylyltransferase (Q8D223; by sequence model)
- Wolbachia pipientis wMel: ispDF, Bifunctional enzyme IspD/IspF (Q73G24; by sequence model)
- Wolbachia sp. subsp. Brugia malayi (strain TRS): ispDF, Bifunctional enzyme IspD/IspF (Q5GSM7; by sequence model)
- Wolinella succinogenes (strain ATCC 29543 / DSM 1740 / CCUG 13145 / JCM 31913 / LMG 7466 / NCTC 11488 / FDC 602W) (Vibrio succinogenes): ispDF, Bifunctional enzyme IspD/IspF (Q7MQW9; by sequence model)
- Xanthomonas campestris pv. campestris (strain 8004): ispD, 2-C-methyl-D-erythritol 4-phosphate cytidylyltransferase (Q4UTP4; by sequence model)
- Xanthomonas campestris pv. campestris (strain ATCC 33913 / DSM 3586 / NCPPB 528 / LMG 568 / P 25): ispD, 2-C-methyl-D-erythritol 4-phosphate cytidylyltransferase (Q8P9Z1; by sequence model)
- Xanthomonas campestris pv. campestris (strain B100): ispD, 2-C-methyl-D-erythritol 4-phosphate cytidylyltransferase (B0RU03; by sequence model)
- Xanthomonas citri pv. citri (strain 306): ispD, 2-C-methyl-D-erythritol 4-phosphate cytidylyltransferase (Q8PLR8; by sequence model)
- Xanthomonas euvesicatoria pv. vesicatoria (strain 85-10) (Xanthomonas campestris pv. vesicatoria): ispD, 2-C-methyl-D-erythritol 4-phosphate cytidylyltransferase (Q3BUS8; by sequence model)
- Xanthomonas oryzae pv. oryzae (strain KACC10331 / KXO85): ispD, 2-C-methyl-D-erythritol 4-phosphate cytidylyltransferase (Q5GYK6; by sequence model)
- Xanthomonas oryzae pv. oryzae (strain MAFF 311018): ispD, 2-C-methyl-D-erythritol 4-phosphate cytidylyltransferase (Q2P1L0; by sequence model)
- Xanthomonas oryzae pv. oryzae (strain PXO99A): ispD, 2-C-methyl-D-erythritol 4-phosphate cytidylyltransferase (B2SUA8; by sequence model)
- Xylella fastidiosa (strain 9a5c): ispD, 2-C-methyl-D-erythritol 4-phosphate cytidylyltransferase (Q9PDT6; by sequence model)
- Xylella fastidiosa (strain M12): ispD, 2-C-methyl-D-erythritol 4-phosphate cytidylyltransferase (B0U660; by sequence model)
- Xylella fastidiosa (strain M23): ispD, 2-C-methyl-D-erythritol 4-phosphate cytidylyltransferase (B2I939; by sequence model)
- Xylella fastidiosa (strain Temecula1 / ATCC 700964): ispD, 2-C-methyl-D-erythritol 4-phosphate cytidylyltransferase (Q87DY4; by sequence model)
- Yersinia pestis: ispD, 2-C-methyl-D-erythritol 4-phosphate cytidylyltransferase (Q8ZBP6; by sequence model)
- Yersinia pestis (strain Pestoides F): ispD, 2-C-methyl-D-erythritol 4-phosphate cytidylyltransferase (A4TPZ7; by sequence model)
- Yersinia pestis bv. Antiqua (strain Angola): ispD, 2-C-methyl-D-erythritol 4-phosphate cytidylyltransferase (A9R119; by sequence model)
- Yersinia pestis bv. Antiqua (strain Nepal516): ispD, 2-C-methyl-D-erythritol 4-phosphate cytidylyltransferase (Q1CLR6; by sequence model)
- Yersinia pseudotuberculosis serotype I (strain IP32953): ispD, 2-C-methyl-D-erythritol 4-phosphate cytidylyltransferase (Q66EC3; by sequence model)
- Yersinia pseudotuberculosis serotype IB (strain PB1/+): ispD, 2-C-methyl-D-erythritol 4-phosphate cytidylyltransferase (B2K577; by sequence model)
- Yersinia pseudotuberculosis serotype O:1b (strain IP 31758): ispD, 2-C-methyl-D-erythritol 4-phosphate cytidylyltransferase (A7FLX8; by sequence model)
- Yersinia pseudotuberculosis serotype O:3 (strain YPIII): ispD, 2-C-methyl-D-erythritol 4-phosphate cytidylyltransferase (B1JJF8; by sequence model)
- Zymomonas mobilis subsp. mobilis (strain ATCC 31821 / ZM4 / CP4): ispDF, Bifunctional enzyme IspD/IspF (Q9RNZ1; by sequence model)

Literature: PMID:17921290, PMID:18047786
